A KEGG ortholog group

[Functional classification]
KEGG Orthology (KO) > Not Included in Pathway or Brite > Poorly characterized > Function unknown

Name of this ortholog: uncharacterized protein
KEGG ortholog K09861

[Genes in model organisms]
Escherichia coli K-12 MG1655: yaaA
Pseudomonas aeruginosa PAO1: PA3539

[Cross-references]
COG: COG3022
